Organism: Homo sapiens
Source: ICELLNET, functional category of intercellular communication
Parent category: receptor

Members (6):
1. CXCR4, TLR2, TLR4, TLR5, TLR6, TLR8

Category: innate immune tlr